A drug

Properties
  Formula: C22H29N3O6S. C23H16O6
  Exact mass: 851.2724
  Mol weight: 851.92

Efficacy
  Antibacterial, Cell wall biosynthesis inhibitor

Targets
  penicillin binding protein

Pathways of the targets
  Peptidoglycan biosynthesis (ko00550)

Interactions
  Drug interaction

Class
  Antibacterial
  DG01710  beta-Lactam antibiotic
  DG01713  Penicillin skeleton group
  DG01480  Penicillin
  DG01780  Extended spectrum penicillin

Name of this drug: Pivampicillin pamoate (USAN)
KEGG drug D05520

Classification
  Anatomical Therapeutic Chemical (ATC) classification > J ANTIINFECTIVES FOR SYSTEMIC USE > J01 ANTIBACTERIALS FOR SYSTEMIC USE > J01C BETA-LACTAM ANTIBACTERIALS, PENICILLINS > J01CA Penicillins with extended spectrum > J01CA02 Pivampicillin
  Drug groups > Antibacterial > DG01710  beta-Lactam antibiotic > DG01713  Penicillin skeleton group > DG01480  Penicillin > DG00518  Pivampicillin
  Drug groups > Antibacterial > DG01780  Extended spectrum penicillin > DG00518  Pivampicillin
  Antimicrobials > Antibacterials > Cell wall biosynthesis inhibitor, beta-lactam > Extended spectrum penicillin

Comment
  Active form of prodrug: Ampicillin
  ATC code: J01CA02
  Chemical structure group: DG00518

Cross-references
  CAS: 39030-72-3
  PubChem: 47207189
  LigandBox: D05520
